Organism: Homo sapiens
Category: Drug Action

## Compounds and other labels in the diagram
Chloroprocaine

Pathway: Chloroprocaine Drug Metabolism Action Pathway (SMP0143581, PW145249)